SR 48968
organism not stated, Comparative Toxicogenomics Database, MeSH C073839

Interactions in context:
- SR 48968 binds to and results in decreased activity of TACR2 protein (PMID 15774269, 19399481, 7516984)
